# rno-miR-3574

Organism: Rattus norvegicus
Source: miRTarBase
Content: experimentally tested microRNA to target interactions; genes are those of the organism named

Repressed targets with strong evidence (1):
- Axin1 (axin 1): in vitro cullelar assays, Luciferase reporter assay, qRT-PCR, Western blotting (site ACUGUGUGAAUCUGGCGGCUGAAU); PMID 33582657
